Organism: Homo sapiens

Complexes listed under this subunit:
[this subunit] x2, WNK4 x2 [PDB; PDB:2v3s]
[this subunit] x4 [PDB; PDB:3dak, PDB:7okw, PDB:2vwi]

Subunit: OXSR1